# RBBP7
Organism: Homo sapiens

Complexes listed under this subunit:
1. Polycomb repressive complex 2.2, EZH1-RBBP7 variant: EED, SUZ12, RBBP7, AEBP2, EZH1, JARID2 [ComplexPortal; PMID 33514705, 14755292, 34680880]
2. Polycomb repressive complex 2.1, EZH1-RBBP7-PCL2-EPOP variant: EPOP, EED, SUZ12, RBBP7, EZH1, MTF2 [ComplexPortal; PMID 33514705, 14755292, 35800061]
3. Polycomb repressive complex 2.1, EZH1-RBBP7-PCL1-EPOP variant: EPOP, PHF1, EED, SUZ12, RBBP7, EZH1 [ComplexPortal; PMID 33514705, 14755292, 35800061]
4. Polycomb repressive complex 2.1, EZH1-RBBP7-PCL2-PALI1 variant: EED, SUZ12, RBBP7, EZH1, LCOR, MTF2 [ComplexPortal; PMID 33514705, 14755292, 35800061]
5. Polycomb repressive complex 2.1, EZH1-RBBP7-PCL1-PALI1 variant: PHF1, EED, SUZ12, RBBP7, EZH1, LCOR [ComplexPortal; PMID 33514705, 14755292, 35800061]
6. Polycomb repressive complex 2.1, EZH1-RBBP7-PCL3-EPOP variant: EPOP, EED, SUZ12, RBBP7, PHF19, EZH1 [ComplexPortal; PMID 33514705, 14755292, 35800061]
7. Polycomb repressive complex 2.1, EZH1-RBBP7-PCL3-PALI1 variant: EED, SUZ12, RBBP7, PHF19, EZH1, LCOR [ComplexPortal; PMID 33514705, 14755292, 35800061]
8. Polycomb repressive complex 2.1,EZH2-RBBP7-PCL2-PALI1 variant: EED, SUZ12, EZH2, RBBP7, LCOR, MTF2 [ComplexPortal; PMID 33514705, 14755292, 35800061; PDB:7QJU, PDB:6LO2, PDB:5H24, PDB:5H17, PDB:5H15, PDB:5H19, PDB:5H25, PDB:5H14]
9. Polycomb repressive complex 2.1, EZH2-RBBP7-PCL2-EPOP variant: EPOP, EED, SUZ12, EZH2, RBBP7, MTF2 [ComplexPortal; PMID 33514705, 14755292, 35800061; PDB:6LO2, PDB:5H24, PDB:5H17, PDB:5H15, PDB:5H19, PDB:5H25, PDB:5H14, PDB:5WG6]
10. Polycomb repressive complex 2.1, EZH2-RBBP7-PCL1-EPOP variant: EPOP, PHF1, EED, SUZ12, EZH2, RBBP7 [ComplexPortal; PMID 33514705, 14755292, 35800061; PDB:6LO2, PDB:5H24, PDB:5H17, PDB:5H15, PDB:5H19, PDB:5H25, PDB:5H14, PDB:5WG6]
11. Polycomb repressive complex 2.1,EZH2-RBBP7-PCL3-PALI1 variant: EED, SUZ12, EZH2, RBBP7, PHF19, LCOR [ComplexPortal; PMID 33514705, 14755292, 35800061; PDB:6LO2, PDB:5H24, PDB:5H17, PDB:5H15, PDB:5H19, PDB:5H25, PDB:5H14, PDB:5WG6]
12. Polycomb repressive complex 2.1, EZH2-RBBP7-PCL3-EPOP variant: EPOP, EED, SUZ12, EZH2, RBBP7, PHF19 [ComplexPortal; PMID 33514705, 14755292, 35800061; PDB:6LO2, PDB:5H24, PDB:5H17, PDB:5H15, PDB:5H19, PDB:5H25, PDB:5H14, PDB:5WG6]
13. Polycomb repressive complex 2.1, EZH2-RBBP7-PCL1-PALI1 variant: PHF1, EED, SUZ12, EZH2, RBBP7, LCOR [ComplexPortal; PMID 33514705, 14755292, 35800061; PDB:6LO2, PDB:5H24, PDB:5H17, PDB:5H15, PDB:5H19, PDB:5H25, PDB:5H14, PDB:5WG6]
14. Polycomb repressive complex 2.2, EZH2-RBBP7 variant: EED, SUZ12, EZH2, RBBP7, AEBP2, JARID2 [ComplexPortal; PMID 33514705, 14755292, 29348366, 34680880; PDB:6LO2, PDB:5H24, PDB:5H17, PDB:5H15, PDB:5H19, PDB:5LS6, PDB:5H25, PDB:5WG6]